Haploinsufficiency of Tmem43 in cardiac myocytes activates the DNA damage response pathway leading to a late-onset senescence-associated pro-fibrotic cardiomyopathy
Haploinsufficiency of Tmem43 in cardiac myocytes activates the DNA damage response pathway leading to a late-onset senescence-associated pro-fibrotic cardiomyopathy. Leila Rouhi, et al. Cardiovasc Res. 2021 Oct 1;117(11):2377-2394. PMC8861264, F8

Figure

Candidate Homo sapiens genes, from OCR of the figure and alias matching: TMEM43, CGAS, ATM, TP53, TGFBI, GDF15, TGFB1, LGALS3, VCAN, LMNA
Candidate Mus musculus genes, from OCR of the figure and alias matching: Tmem43, Cgas, Atm, Tgfbi, Gdf15, Tgfb1, Lgals3, Vcan, Lmna
